# GLUCOSINOLATE_BIOSYNTHESIS_FROM_TRIHOMOMETHIONINE

Organism: Arabidopsis thaliana
Source: PlantGSEA

glucosinolate biosynthesis from trihomomethionine

Genes (12):
- CYP79F1 (cytochrome p450 79f1)
- CYP83A1 (cytochrome P450, family 83, subfamily A, polypeptide 1)
- FMO (Flavin-binding monooxygenase family protein)
- FMO GS-OX1 (flavin-monooxygenase glucosinolate S-oxygenase 1)
- FMO GS-OX2 (flavin-monooxygenase glucosinolate S-oxygenase 2)
- FMO GS-OX3 (flavin-monooxygenase glucosinolate S-oxygenase 3)
- FMO GS-OX4 (flavin-monooxygenase glucosinolate S-oxygenase 4)
- SOT16 (sulfotransferase 16)
- SOT17 (sulfotransferase 17)
- SOT18 (desulfo-glucosinolate sulfotransferase 18)
- SUR1 (Tyrosine transaminase family protein)
- UGT74B1 (UDP-glucosyl transferase 74B1)

Collection: other
